Pathway figure: Metabolic indicator 1 was designed to intercept a physiological pathway and report selectively on the activity of HSDs of the AKR superfamily
Paper: Fluorogenic metabolic probes for direct activity readout of redox enzymes: Selective measurement of human AKR1C2 in living cells. Dominic J. Yee, et al. Proc Natl Acad Sci U S A. 2006 Sep 5;103(36):13304-13309. PMC1569159, F1

Caption: Metabolic indicator 1 was designed to intercept a physiological pathway and report selectively on the activity of HSDs of the AKR superfamily. In the human prostate, AKR1C2 is implicated in the deactivation of potent androgen DHT. Probe 1 is a competitive substrate with a built-in mechanism for translating a redox chemical transformation to a measurable increase in fluorescent emission.
